Reaction: grixazone A + H(+) + formate + 3 H2O = 2 3-amino-4-hydroxybenzaldehyde + 2 O2 + N-acetyl-L-cysteine
Mass and charge balanced.

The same reaction in each source database:
- MetaCyc: 2 3-amino-4-hydroxybenzaldehyde + N-acetyl-L-cysteine + 2 dioxygen => grixazone A + 3 H2O + formate + H+
- Rhea: 2 3-amino-4-hydroxybenzaldehyde + N-acetyl-L-cysteine + 2 O2 = grixazone A + formate + 3 H2O + H(+)
- ModelSEED: 2 O2 + Acetylcysteine + 2 3-amino-4-hydroxybenzaldehyde = 3 H2O + Formate + H+ + 1-[[2-(acetylamino)-2-carboxyethyl]thio]-2-amino-3-oxo-8-formyl-3H-phenoxiazine

Names: grixazone synthase
EC numbers: 1.10.3.15 (grixazone synthase)
Source identifiers: MetaCyc RXN-13868, Rhea 41424, ModelSEED rxn42994
MetaNetX MNXR118361
